amphibactin B, amphibactin C, amphibactin D, amphibactin E and 4 more biosynthetic gene cluster from Vibrio neptunius (MIBiG BGC0002691)

Organism: Vibrio neptunius (NCBI taxon 170651)
Biosynthetic class: NRPS, Type I
Locus: JXXU01000001.1, positions 197700-223000
Annotation: completeness unknown, quality questionable.

Compounds
- amphibactin B: bioactivity: siderophore
- amphibactin C: bioactivity: siderophore
- amphibactin D: bioactivity: siderophore
- amphibactin E: bioactivity: siderophore
- amphibactin H: bioactivity: siderophore
- amphibactin S: bioactivity: siderophore
- amphibactin T: bioactivity: siderophore
- amphibactin V: bioactivity: siderophore

Genes, in cluster order
- TW84_00895 (KJY94238.1; 743 aa, - strand): ligand-gated channel protein. predicted role: transport
- TW84_00900 (KJY94239.1; 1806 aa, - strand): thioester reductase. predicted role: biosynthetic; domain order Condensation_LCL - AMP-binding - PCP - Epimerization
- TW84_00905 (KJY94240.1; 3642 aa, - strand): peptide synthetase. predicted role: biosynthetic; domain order Condensation_LCL - AMP-binding - PCP - Condensation_DCL - AMP-binding - PCP - Condensation_LCL - AMP-binding - PCP
- TW84_00910 (KJY94241.1; 66 aa, - strand): antibiotic synthesis protein MbtH. predicted role: biosynthetic, additional
- TW84_00915 (KJY94242.1; 551 aa, - strand): multidrug transporter membrane component/ATP-binding component. predicted role: transport
- TW84_00920 (KJY94243.1; 658 aa, - strand): iron ABC transporter. predicted role: transport
- TW84_00925 (KJY94244.1; 293 aa, - strand): ABC transporter substrate-binding protein. predicted role: transport
- TW84_00930 (KJY94245.1; 254 aa, - strand): iron-hydroxamate transporter ATP-binding subunit. predicted role: transport

References: PMID 33169914, doi:10.1111/1462-2920.15312